Organism: Chlamydia trachomatis serovar A (strain ATCC VR-571B / DSM 19440 / HAR-13)

Sub-pathway: L-tryptophan from chorismate
Step 3 of 5: N-(5'-phosphoribosyl)anthranilate isomerase, gene trpF (CTA_0354), UniProt Q3KM33, EC 5.3.1.24
  N-(5-phospho-beta-D-ribosyl)anthranilate = 1-(2-carboxyphenylamino)-1-deoxy-D-ribulose 5-phosphate [RHEA:21540]
  Evidence for the pathway: by sequence model

Pathway: L-tryptophan biosynthesis (amino-acid biosynthesis) in Chlamydia trachomatis serovar A (strain ATCC VR-571B / DSM 19440 / HAR-13).
